Benzo(a)pyrene
Ruditapes philippinarum, Comparative Toxicogenomics Database, MeSH D001564

Benzo(a)pyrene results in increased expression of mRNA:
- GSTS2, GSTS3 (PMID 22261036)
- AHR (PMID 20624694)
- GSTP1 (PMID 20382262)
- SOD1 (PMID 21712065)

Benzo(a)pyrene affects the expression of mRNA:
- GSTM.1, GSTO2, GSTS1 (PMID 22261036)

Interactions in context:
- Benzo(a)pyrene promotes the reaction [Cadmium Chloride results in increased expression of SOD1 mRNA] (PMID 21712065)
- Cadmium Chloride promotes the reaction [Benzo(a)pyrene results in increased expression of SOD1 mRNA] (PMID 21712065)
